# mycobactin lysine-N-oxygenase
KEGG ortholog K04793
Symbol: mbtG

Pathways:
  Biosynthesis of siderophore group nonribosomal peptides (map01053)

Functional classification:
  KEGG Orthology (KO) > Brite Hierarchies > Protein families: metabolism > Polyketide biosynthesis proteins
  Polyketide biosynthesis proteins > Nonribosomal peptide tailoring proteins > Oxygenase

Genes in model organisms:
  Mycobacterium tuberculosis H37Rv: mbtG

References:
  Krithika R et al. A genetic locus required for iron acquisition in Mycobacterium tuberculosis. Proc Natl Acad Sci U S A 103:2069-74 (2006) doi:10.1073/pnas.0507924103
  Chai AF et al. A covalent adduct of MbtN, an acyl-ACP dehydrogenase from Mycobacterium tuberculosis, reveals an unusual acyl-binding pocket. Acta Crystallogr D Biol Crystallogr 71:862-72 (2015) doi:10.1107/S1399004715001650
